IKZF4 (IKAROS family zinc finger 4 (Eos))
Signalling relations curated in SPIKE. Organism: Homo sapiens.

Interacts with: NFKBIA (Y2H) [PMID 18255255]; FHL2 (Y2H) [PMID 18255255]; CTBP1 (IP) [PMID 16713569]